EC 2.4.1.152: 4-galactosyl-N-acetylglucosaminide 3-alpha-L-fucosyltransferase (BRENDA) (part 5 of 6)

Post-translational modification:
- glycoprotein; Homo sapiens [Brito 2007a]
- glycoprotein (CEFT is N-glycosylated); Caenorhabditis elegans [Nguyen 2007]
- glycoprotein (FUT9 is a type II membrane protein with three potential N-glycosylation sites); Homo sapiens [Brito 2007b, Brito 2008]
- glycoprotein (Tyr191 of rFuc-TVII is predicted to be O-glycosylated, three potential N-glycosylation sites at residues 86, 109, and 299, N-glycosylation is necessary for enzymatic activity); Rattus norvegicus [Niittymaki 2005]
- glycoprotein (the enzyme contains three potential N-glycosylation sites (Asn-XSer/Thr, X is any amino acid except proline) at amino acid positions 62, 101 and 153, respectively); Homo sapiens [Seelhorst 2013]
- glycoprotein (the enzyme contains three putative N-glycosylation sites (Asn62, Asn101 and Asn153)); Homo sapiens [Seelhorst 2013]
- glycoprotein (the wild-type contains 2 N-glycosylation sites); Homo sapiens [Miyashiro 2004]

Variants:
- FT-IV deficient mice show a significant decrease in eosinophil recruitment to the skin; Mus musculus [Satoh 2005]
- FT-VII deficient mice show a decrease in eosinophil recruitment to the skin; Mus musculus [Satoh 2005]
- O-linked oligosaccharides attached to GlyCAM-1 are analyzed in FucT-VII deficient mice, an 80% reduction in alpha1,3-fucosylated structures in 6-sulfo sialyl Lewis X and a significant increase in 6-sulfo N-acetyllactosamine are found in high-endothelial venules in secondary lymphoid organs of FucT-VII -/- mice, surprisingly, the amount of 6-sulfated galactose (Gal) is also increased in mutant mice, since 6-sulfo galactose can be synthesized by keratin sulfate sulfotransferase (KSST) it could be concluded that FucT-VII and KSST may compete for the same acceptor molecules; Mus musculus [Hiraoka 2007]
- Saccharomyces cerevisiae strain created co-expressing the catalytic domain of alpha-2,3-sialyltransferase and Fuc-Te in the cell wall, addition of N-acetyllactosamine, CMP-sialic acid and GDP-fucose results in the production of sLex; Homo sapiens [Salo 2005]
- a marked reduction in formation of metastatic foci is observed in FucT7 deficient mice injected with murine colon carcinoma cells MC-38GFP; Mus musculus [Laeubli 2006]
- catalytic domain of alpha-1,3-fucosyltransferase (amino acids 37-441) are expressed in Saccharomyces cerevisiae and Pichia pastoris as a fusion protein HSP150 delta-FucTe consisting of HSP150delta (1-321) and catalytic domain of FucTe (37-441) to promote proper folding and secretion; Homo sapiens [Salo 2005]
- construction of mutants FUT9dcyt, FUT9d6, FUT9S/A, subcellular localization analysis of recombinant FUT9wt and mutants in HeLa cells; Homo sapiens [Brito 2008]
- deletion of the -2,067 to -662 nt region enhances luciferase activity. The FUT VI promoter regions carrying deletions of conserved binding motifs are unaffected by overexpression of Oct-1 via transfection with pcDNA3.2/Oct--1; Homo sapiens [Wang 2008]
- double knock-out mice deficient for both FT-IV and FT-VII show an essential absence of eosinophil recruitment to the dermis; Mus musculus [Satoh 2005]
- primary adhesion of Th1 lymphocytes obtained from FucT-VII deficient mice is drastically reduced; Mus musculus [Piccio 2005]
- with full length 11639FucT, 28% of total enzyme activities is localized in the soluble fraction. For alpha-(1,3/1,4)-fucosyltransferase(1441), this increases to 45%, respectively, indicating that truncation of the C-terminal putative alpha-helices increases FucT solubility. Truncation mutant alpha-(1,3/1,4)-fucosyltransferase(10447) completely loses activity; Helicobacter pylori [Ma 2006]
- with full length UA948FucT, 20% of total enzyme activities is localized in the soluble fraction. For UA948(1-428), this increases to 47%, respectively, indicating that truncation of the C-terminal putative alpha-helices increases FucT solubility. UA948(1-364), a mutant with the entire heptad repeat region removed, exhibits extremely low levels of enzyme activity. This indicates that the heptad repeat region is essential for enzyme activity. Construct alpha-(1,3/1,4)-fucosyltransferase(1-371) has little enzyme activity. alpha-(1,3/1,4)-fucosyltransferase(10-434) and alpha-(1,3/1,4)-fucosyltransferase(1-434) completely lose activity; Helicobacter pylori [Ma 2006]
- A128N (mutant obtained by focused directed evolution mutant, 3.4fold higher catalytic activity than wild-type); Helicobacter pylori [Choi 2016b]
- A128N (the mutant displays 3.4fold higher catalytic activity with D-lactose than the wild type enzyme); Helicobacter pylori [Choi 2016a]
- A128N/H129E (the mutant displays 6.5fold higher catalytic activity with D-lactose than the wild type enzyme); Helicobacter pylori [Choi 2016a]
- A128N/H129E/S46F (14.5fold improvement in specific activity); Helicobacter pylori [Choi 2016b]
- A128N/H129E/Y132I (9.6fold improvement in specific activity); Helicobacter pylori [Choi 2016b]
- A128N/H129E/Y132I/S46F (15.5fold improvement in specific activity); Helicobacter pylori [Choi 2016b]
- A349D (mutant enzyme shows higher activity with a range of acceptor substrates, higher affinity for Fucalpha(1,2)Galbeta(1,4)GlcNAc, 8fold higher overall catalytic efficiency than that of wild-type enzyme. The single amino acid site Asp336 of FucT III and Ala349 of FucT V constitutes the only difference in the sequence of FucT III and V over the final 210 COOH-terminal amino acid residues, impacts the acceptor substrate profiles of FucT III and FuvT V); Homo sapiens [Vo 1998]
- C104S (mutant enzyme is inactive, mutant enzyme produces a series of lower molecular weight bands when characterized by Wester blot and does not bind GDP); Homo sapiens [Holmes 2000]
- C351S (mutant enzyme is inactive); Homo sapiens [Holmes 2000]
- C354S (mutant enzyme is inactive); Homo sapiens [Holmes 2000]
- C64S (FucT V mutant is secreted exclusively as monomer); Homo sapiens [Münster 2006]
- C94S (mutant enzyme is inactive); Homo sapiens [Holmes 2000]
- N101Q (the mutant shows about 30% of wild type activity); Homo sapiens [Seelhorst 2013]
- N101Q (the mutant still shows about 27% of wild type activity); Homo sapiens [Seelhorst 2013]
- N101Q/N153Q (the mutations lead to an almost complete loss of enzymatic activity); Homo sapiens [Seelhorst 2013]
- N153Q (the mutant almost completely loses enzymatic activity); Homo sapiens [Seelhorst 2013]
- N153Q (the mutation leads to an almost complete loss of enzymatic activity); Homo sapiens [Seelhorst 2013]
- N191Q/N153Q (the mutant almost completely loses enzymatic activity); Homo sapiens [Seelhorst 2013]
- N62Q (the mutant shows about 60% of wild type activity); Homo sapiens [Seelhorst 2013]
- N62Q (the mutant still shows about 62% of wild type activity); Homo sapiens [Seelhorst 2013]
- N62Q/N101Q (the mutant almost completely loses enzymatic activity); Homo sapiens [Seelhorst 2013]
- N62Q/N101Q (the mutations lead to an almost complete loss of enzymatic activity); Homo sapiens [Seelhorst 2013]
- N62Q/N153Q (the mutant almost completely loses enzymatic activity); Homo sapiens [Seelhorst 2013]
- N62Q/N153Q (the mutations lead to an almost complete loss of enzymatic activity); Homo sapiens [Seelhorst 2013]
- R115W/E116D (double mutation slightly increases H-type 1 activity); Bos taurus [Dupuy 1999]

Subunits:
- the enzyme possesses a cytoplasmic domain, a transmembrane domain, and a large Golgi lumenal catalytic domain; Homo sapiens [Miyashiro 2004]
- x * 38000, SDS-PAGE; Bacteroides fragilis [Lee 2013]
- x * 39000, calculated from amino acid sequence; Bacteroides fragilis [Lee 2013]
- x * 39000, wild-type enzyme, SDS-PAGE, x * 44000-46000, recombinant FucT-VII catalytic domain-protein A fusion protein, SDS-PAGE; Homo sapiens [Miyashiro 2004]
- x * 39200, estimated from SDS-PAGE; Homo sapiens [Li 2010]
- x * 40000-45000, SDS-PAGE; Homo sapiens [Foster 1991]
- x * 40680, SDS-PAGE; Rattus norvegicus [Karaivanova 1996]
- x * 41000, fully glycosylated His-tagged enzyme, SDS-PAGE; Homo sapiens [Seelhorst 2013]
- x * 41000, recombinant enzyme, SDS-PAGE; Homo sapiens [Seelhorst 2013]
- x * 44000, glycosylated FUT9, SDS-PAGE; Homo sapiens [Brito 2007b]
- x * 44200, SDS-PAGE of recombinant His-tagged protein; Helicobacter pylori [Bai 2019]
- x * 51200, alpha-(1,3/1,4)-fucosyltransferase(1-428), calculated from sequence; Helicobacter pylori [Ma 2006]
- x * 51200, mutant alpha-(1,3/1,4)-fucosyltransferase (1441), calculated from sequence; Helicobacter pylori [Ma 2006]
- x * 54000, glycosylated FUT9, SDS-PAGE, x * 47000, deglycosylated FUT9, SDS-PAGE; Homo sapiens [Brito 2008]
- x * 56700, FLAG-tagged enzyme, SDS-PAGE; Mus musculus [Kumar 2013]
- monomer; Homo sapiens [Cameron 1995, Weston 1992b]
- monomer (1 * 41892, calculation from nucleotide sequence); Pan troglodytes [Costache 1997]
- monomer (1 * 43008, calculation from nucleotide sequence); Homo sapiens [Weston 1992a, Cameron 1995]
- monomer (1 * 43034, calculation from nucleotide sequence); Pan troglodytes [Costache 1997]
- monomer (1 * 44000, SDS-PAGE); Homo sapiens [Johnson 1995]
- monomer (1 * 45000, SDS-PAGE); Homo sapiens [Sarnesto 1992]
- monomer (1 * 50556, calculation from nucleotide sequence); Schistosoma mansoni [Trottein 2000]

Molecular weight:
- 37800 Da (after PNGaseF treatment); Homo sapiens [Brito 2007a]
- 38000 Da (x * 38000, SDS-PAGE); Bacteroides fragilis [Lee 2013]
- 39000 Da (x * 39000, calculated from amino acid sequence); Bacteroides fragilis [Lee 2013]
- 39000 Da (x * 39000, wild-type enzyme, SDS-PAGE, x * 44000-46000, recombinant FucT-VII catalytic domain-protein A fusion protein, SDS-PAGE); Homo sapiens [Miyashiro 2004]
- 39200 Da (x * 39200, estimated from SDS-PAGE); Homo sapiens [Li 2010]
- 40680 Da (x * 40680, SDS-PAGE); Rattus norvegicus [Karaivanova 1996]
- 41000 Da (gel filtration); Homo sapiens [Johnson 1995]
- 41000 Da (x * 41000, fully glycosylated His-tagged enzyme, SDS-PAGE); Homo sapiens [Seelhorst 2013]
- 41000 Da (x * 41000, recombinant enzyme, SDS-PAGE); Homo sapiens [Seelhorst 2013]
- 41300 Da (SDS-PAGE, sFUT9); Homo sapiens [Brito 2007a]
- 41892 Da (1 * 41892, calculation from nucleotide sequence); Pan troglodytes [Costache 1997]
- 43008 Da (1 * 43008, calculation from nucleotide sequence); Homo sapiens [Weston 1992a, Cameron 1995]
- 43034 Da (1 * 43034, calculation from nucleotide sequence); Pan troglodytes [Costache 1997]
- 44000 Da (1 * 44000, SDS-PAGE); Homo sapiens [Johnson 1995]
- 44000 Da (x * 44000, glycosylated FUT9, SDS-PAGE); Homo sapiens [Brito 2007b]
- 45000 Da (gel filtration); Homo sapiens [Sarnesto 1992]
- 47000 Da (calculation from sequence of cDNA); Apis mellifera [Rendic 2007b]
- 47000 Da (x * 54000, glycosylated FUT9, SDS-PAGE, x * 47000, deglycosylated FUT9, SDS-PAGE); Homo sapiens [Brito 2008]
- 50556 Da (1 * 50556, calculation from nucleotide sequence); Schistosoma mansoni [Trottein 2000]
- 51200 Da (x * 51200, alpha-(1,3/1,4)-fucosyltransferase(1-428), calculated from sequence); Helicobacter pylori [Ma 2006]
- 51200 Da (x * 51200, mutant alpha-(1,3/1,4)-fucosyltransferase (1441), calculated from sequence); Helicobacter pylori [Ma 2006]
- 54000 Da (x * 54000, glycosylated FUT9, SDS-PAGE, x * 47000, deglycosylated FUT9, SDS-PAGE); Homo sapiens [Brito 2008]
- 56700 Da (x * 56700, FLAG-tagged enzyme, SDS-PAGE); Mus musculus [Kumar 2013]

pH optimum:
- 5-7; Cricetulus griseus [Kannagi 2002b]
- 5-7 (in both phosphate and cacodylate buffers); Homo sapiens [Murray 1996]
- 5.5-6.5 (recombinant FucT-VII); Homo sapiens [Miyashiro 2004]
- 6 (soluble enzyme); Rattus norvegicus [Karaivanova 1996]
- 6.2 (membrane-bound enzyme); Rattus norvegicus [Karaivanova 1996]
- 6.25; Homo sapiens [Foster 1991]
- 6.5 (assay at); Homo sapiens [Miyashiro 2005]
- 6.5 (maximal activity at pH 6.5 or 8.5); Apis mellifera [Rendic 2007b]
- 7; Homo sapiens [Brito 2008]
- 7 (glycosyltransferase assay); Homo sapiens [Kawar 2005, Salo 2005]
- 7-8 (reaction with N-acetyllactosamine); Homo sapiens [Johnson 1995]
- 7.2-8; Homo sapiens [Kannagi 2002a]
- 7.4 (assay at); Homo sapiens [Ahsen 2008]
- 7.5; Lymnaea stagnalis, Helicobacter pylori [Mulder 1996, Bai 2019]
- 7.5 (assay at); Homo sapiens [Maeda 2008]
- 7.6-8; Homo sapiens [Prieels 1977]
- 8.5 (maximal activity at pH 6.5 or 8.5); Apis mellifera [Rendic 2007b]

pH range:
- 5-9.5; Helicobacter pylori [Bai 2019]
- 6-8.8 (pH 6.0: about 40% of maximal activity, pH 8.8: about 50% of maximal activity, reaction with N-acetyllactosamine); Homo sapiens [Johnson 1995]
- 6.5-9 (pH range for FucTC is very broad); Apis mellifera [Rendic 2007b]

Temperature optimum:
- 15 °C; Apis mellifera [Rendic 2007a]
- 15 °C (maximal activity); Apis mellifera [Rendic 2007b]
- 22 °C (assay at room temperature); Homo sapiens [Ahsen 2008]
- 22 °C (optimal enzyme activity at room temperature, rapid loss of activity at 37°C); Caenorhabditis elegans [Nguyen 2007]
- 24 °C (glycosyltransferase assay); Homo sapiens [Salo 2005]
- 25 °C (assay at); Homo sapiens [Maeda 2008]
- 30 °C (assay at); Homo sapiens [Miyashiro 2005, Miyashiro 2004]
- 37 °C (assay at); Homo sapiens [Brito 2008]

Temperature range:
- 4-50 °C (4°C: 90% of maximal activity, 50°C: over 40% of maximal activity); Apis mellifera [Rendic 2007a]
- 4-50 °C (temperature range for FucTC is very broad, enzyme shows 90% of maximal activity at 4°C and 40% of maximal activity at 50°C); Apis mellifera [Rendic 2007b]

Stability:
- FucTVII is very stable against freeze/thaw cycles; Homo sapiens [Ahsen 2008]
- lyophilized alpha-(1,3/1,4)-fucosyltransferase(1-428) loses 23% of its activity after 3 month; Helicobacter pylori [Ma 2006]

Storage:
- lyophilized alpha-(1,3/1,4)-fucosyltransferase(1441) loses 38% activity after 3 months; Helicobacter pylori [Ma 2006]
- most stable at -80°C with or without glycerol supplementation; Helicobacter pylori [Ma 2006]

Cloning:
- applying a baculovirus system in Spodoptera frugiperda Sf9 cells; Homo sapiens [Seelhorst 2013]
- CEFT DNA and amino acid sequence determination and analysis, expression analysis, expression in COS-7 cells; Caenorhabditis elegans [Nguyen 2007]
- cloning of rat Fuc-TVII gene which is expressed as two splice variants, but only the long one shows enzymatic activity, expression of the long splice variant in COS-7 cells; Rattus norvegicus [Niittymaki 2005]
- COS-7 cells transiently transfected with Fuc-TVII expression vectors; Mus musculus [Smith 1996]
- expressed in complex with green fluorescent protein in HEK cells; Schistosoma mansoni [Mickum 2016]
- expressed in COS-1 cells; Bos taurus, Mus musculus [Laporte 2012, Kumar 2013]
- expressed in Escherichia coli BL21(DE3) cells; Bacteroides fragilis [Lee 2013]
- expressed in Escherichia coli BW25113 (DE3) cells; Helicobacter pylori [Choi 2016a]
- expressed in Sf9 insect cells; Homo sapiens [Seelhorst 2013]
- expression in CHO cells; Homo sapiens [Kawar 2005]
- expression in CHO cells, to confirm the hypothesis that FucT-VII and keratin sulfate sulfotransferase (KSST) may compete for the same acceptor molecules FucT-VII and Core2GlcNAcT-1 are expressed in CHO cells stably expressing KSST, sialyl Lewis X expression is significantly reduced in these cells; Mus musculus [Hiraoka 2007]
- expression in COS cells; Homo sapiens [Weston 1992a]
- expression in Escherichia coli; Helicobacter pylori [Bai 2019]
- expression in hepatocellular carcinoma H7721 cells, alpha1,3FucT-VII acts as a potential antiapoptotic factor in H7721 cells after induction of apoptosis by UV irradiation, increasing phosphorylated JNK, quantitative real-time PCR analysis of expression of enzyme product SLex, overview; Homo sapiens [Wang 2007]
- expression in Pichia pastoris; Apis mellifera, Homo sapiens [Rendic 2007a, Salo 2005]
- expression in Pichia pastoris GS115 cells; Apis mellifera [Rendic 2007b]
- expression in Saccharomyces cerevisiae; Homo sapiens [Salo 2005]
- expression in Sf9 cells; Apis mellifera [Rendic 2007b]
- expression of FucTVII catalytic domain in HEK-293 cells; Homo sapiens [Ahsen 2008]
- expresssion in Escherichia coli; Helicobacter pylori [Choi 2016b]
- FucT-VII-/-GFP+ bone marrow transplanted into lethally irradiated low-density lipoprotein receptor low density lipoprotein receptor mice or FucT-VII+/+GFP+ bone marrow into FucT-VII-/-, low density lipoprotein receptor double-mutant mice; Mus musculus [Gitlin 2009]
- FucT-VII: DNA and amino acid sequence determination and analysis, expression of the catalytic domain of FucT-VII fused to protein A from Staphylococcus aureus in Spodoptera frugiperda Sf21 insect cells via the baculovirus infection system; Homo sapiens [Miyashiro 2004]
- full-length and each truncated FucT (DELTAFucT) are expressed in Escherichia coli HMS174DE3; Helicobacter pylori [Ma 2006]
- full-length form of human FUT9 and a truncated form containing sFUT9 the catalytic domain of the enzyme are overexpressed in Spodoptera frugiperda (Sf9) insect cells using the signal sequence of human interleukin 2 for efficient secretion, high activity of the trunctated, soluble form sFUT9 in the supernatant of Sf9 cells, sFUT9 fucosylates sialylated and non-sialylated glycoproteins; Homo sapiens [Brito 2007a]
- fusion construct consisting of maltose-binding protein and soluble FucT-IX overexpressed in Escherichia coli. Constitutive expression of FucT-IX in Sf9 insect cells, different recombinant baculoviruses containing the N-terminal signal sequences from gp67and beta-trace proteins followed by a histidine tag fused to the soluble FucT-IX-encoding sequence, respectively, and infection of Sf9 cells; Homo sapiens [Stacke 2010]
- FUT9, DNA and amino acid sequence determination and analysis, transient overexpression of His-tagged or V5-tagged wild-type and mutant FUT9 proteins in HeLa cells; Homo sapiens [Brito 2008]
- gene fragment encoding the catalytic domain comprising residues 38359 of FUT9a fused N-terminally with the sequence encoding the first 53 aa of the Arabidopsis thaliana XylT gene. Hybrid gene placed under control of the Cassava Vein Mosaic virus promoter, and the resulting expression cassette combined with the one comprising the hybrid GalT under control of the CaMV 35S promoter. Transferred to a plant transformation vector conferring hygromycin resistance, which is designated xFxG; Tetraodon nigroviridis [Rouwendal 2009]
- gene FUT11, expression analysis in bronchial mucosa of cystic fibrosis patients; Homo sapiens [Groux-Degroote 2008]
- into the vector pET-24b+ for expression in Escherichia coli cells; Helicobacter pylori [Wang 2009]
- overexpression in A-431 cells cells, two stable FUT-4 cell lines A431-FUT4-1 and A431-FUT4-2; Homo sapiens [Yang 2007]
- poly-LDN backbone is efficiently fucosylated by recombinant human alpha1,3-fucosyltransferase IX (FucT 9) when it is stably co-expressed with the Cebeta4GalNAcT in cell line L8-GalNAcT-FucT; Homo sapiens [Kawar 2005]
- putative cDNA amplified by PCR from a cDNAlambdaZAP library, cloned into the mammalian expression vector pCR3.1 and sequenced, transfection of COS7 kidney cells from the African green monkey with cDNA encoding the enzyme results in about 20fold level of activity over control cells, using lacto-N-neotetraose as acceptor; Caenorhabditis elegans [DeBose-Boyd 1998]
- regions 5' of the FUT VI transcription start site, -2,067 to +1 nt and -2,067 to +213 nt isolated, PCR products 5'-phosphorylated using the T4 polynucleotide kinase and then ligated into pGL4.11 vector digested with EcoRV and treated with alkaline phosphatase from Escherichia coli. Plasmids transiently transfected into HepG2 and HuH-7 cells; Homo sapiens [Wang 2008]
- the Apis mellifera genome encodes three alpha1,3-FucT homologues FucTA, FucTB and FucTC, expressed in yeast and insect cells only FucTA is found to be a core alpha1,3-FucT (EC 2.1.214), FucTC discloses to be the first Lewis-type alpha1,3-FucT (EC 2.4.1.152) to be described in insects, FucTB does not show any activity; Apis mellifera [Rendic 2007b]
- transfection of COS-1 and CHO-T cells; Homo sapiens [Weston 1992b]
- truncated constructs lacking the transmembrane region and the cytosolic N-terminus, are expressed in baculovirus-infected Trichoplusia ni insect cells and in two non-lytic expression systems, stably transfect human HEK 293 and Trichoplusia ni cells. Since secretion of some glycosyltransferases is controlled by formation of dimeric molecules via disulfide bonds, one of the fucosyltransferase V constructs contains the N-terminal cysteine residue 64 for dimerization, whereas this residue is replaced in the other construct by serine; Homo sapiens [Münster 2006]

References:
[Foster 1991] Foster, C.S.; Gillies, D.R.B.; Glick, M.C. Purification and characterization of GDP-L-Fuc-N-acetyl-beta-D-glucosaminide alpha1,3 fucosyltransferase from human neuroblastoma cells. Unusual substrate specificities of the tumor enzyme (1991), J. Biol. Chem., 266, 3526-3531.
[Sarnesto 1992] Sarnesto, A.; Kohlin, T.; Hindsgaul, O.; Vogele, K.; Blaszczyk-Thurin, M.; Thurin, J. Purification of the beta-N-acetylglucosaminide alpha 1,3-fucosyltransferase from human serum (1992), J. Biol. Chem., 267, 2745-2752.
[Murray 1996] Murray, B.W.; Takayama, S.; Schultz, J.; Wong, C.H. Mechanism and specificity of human alpha-1,3-fucosyltransferase V (1996), Biochemistry, 35, 11183-11195.
[DeBose-Boyd 1998] DeBose-Boyd, R.A.; Nyame, A.K.; Cummings, R.D. Molecular cloning and characterization of an alpha1,3 fucosyltransferase, CEFT-1, from Caenorhabditis elegans (1998), Glycobiology, 8, 905-917.
[Karaivanova 1996] Karaivanova, V.; Mookerjea, S.; Hunt, D.; Nagpurkar, A. Characterization and purification of fucosyltransferases from the cytosol of rat colon (1996), Int. J. Biochem. Cell Biol., 28, 165-174.
[Mulder 1996] Mulder, H.; Schachter, H.; Thomas, J.R.; Halkes, K.M.; Kamerling, J.P.; Vliegenthart, J.F. Identification of a GDP-Fuc:Gal beta 1-3GalNAc-R (Fuc to Gal) alpha 1-2 fucosyltransferase and a GDP-Fuc:Gal beta 1-4GlcNAc (Fuc to GlcNAc) alpha 1-3 fucosyltransferase in connective tissue of the snail Lymnaea stagnalis (1996), Glycoconjugate J., 13, 107-113.
[Holmes 2000] Holmes, E.H.; Yen, T.Y.; Thomas, S.; Joshi, R.; Nguyen, A.; Long, T.; Gallet, F.; Maftah, A.; Julien, R.; Macher, B.A. Human alpha1,3/4 fucosyltransferases. Characterization of highly conserved cysteine residues and N-linked glycosylation sites (2000), J. Biol. Chem., 275, 24237-24245.
[Weston 1992a] Weston, B.W.; Nair, R.P.; Larsen, R.D.; Lowe, J.B. Isolation of a novel human alpha (1,3)fucosyltransferase gene and molecular comparison to the human Lewis blood group alpha (1,3/1,4)fucosyltransferase gene. Syntenic, homologous, nonallelic genes encoding enzymes with distinct acceptor substrate specificities (1992), J. Biol. Chem., 267, 4152-4160.
[Vo 1998] Vo, L.; Lee, S.; Marcinko, M.C.; Holmes, E.H.; Macher, B.A. Human alpha1,3/4-fucosyltransferases II. A single amino acid at the COOH terminus of FucT III and V alters their kinetic properties (1998), J. Biol. Chem., 273, 25250-25255.
[Dupuy 1999] Dupuy, F.; Petit, J.M.; Mollicone, R.; Oriol, R.; Julien, R.; Maftah, A. A single amino acid in the hypervariable stem domain of vertebrate alpha1,3/1,4-fucosyltransferases determines the type 1/type 2 transfer. Characterization of acceptor substrate specificity of the Lewis enzyme by site-directed mutagenesis (1999), J. Biol. Chem., 274, 12257-12262.
[Costache 1997] Costache, M.; Apoil, P.A.; Cailleau, A.; Elmgren, A.; Larson, G.; Henry, S.; Blancher, A.; Iordachescu, D.; Oriol, R.; Mollicone, R. Evolution of fucosyltransferase genes in vertebrates (1997), J. Biol. Chem., 272, 29721-29728.
[Cameron 1995] Cameron, H.S.; Szczepaniak, D.; Weston, B.W. Expression of human chromosome 19p alpha(1,3)-fucosyltransferase genes in normal tissues. Alternative splicing, polyadenylation, and isoforms (1995), J. Biol. Chem., 270, 20112-20122.
[Prieels 1977] Prieels, J.P.; Beyers, T.; Hill, R.L. Human milk fucosyltransferase (1977), Biochem. Soc. Trans., 5, 838-839.
[Kannagi 2002a] Kannagi, R. alpha3-Fucosyltransferase-VI (FUT6) (2002), Handbook of Glycosyltransferases and Related Genes; (Taniguchi, N. ; Honk, K. ; Fukuda, M. , eds. ), , 237-245.
[Kannagi 2002b] Kannagi, R. alpha3-Fucosyltransferase-V (FUT5) (2002), Handbook of Glycosyltransferases and Related Genes; (Taniguchi, N. ; Honk, K. ; Fukuda, M. eds.), , 232-236.
[Johnson 1995] Johnson, P.H.; Donald, A.S.; Clarke, J.L.; Watkins, W.M. Purification, properties and possible gene assignment of an alpha 1,3-fucosyltransferase expressed in human liver (1995), Glycoconjugate J., 12, 879-893.
[Smith 1996] Smith, P.L.; Gersten, K.M.; Petryniak, B.; Kelly, R.J.; Rogers, C.; Natsuka, Y.; Alford, J.A., 3rd; Scheidegger, E.P.; Natsuka, S.; Lowe, J.B. Expression of the alpha(1,3)fucosyltransferase Fuc-TVII in lymphoid aggregate high endothelial venules correlates with expression of L-selectin ligands (1996), J. Biol. Chem., 271, 8250-8259.
[Weston 1992b] Weston, B.W.; Smith, P.L.; Kelly, R.J.; Lowe, J.B. Molecular cloning of a fourth member of a human alpha(1,3) fucosyltransferase gene family. Multiple homologous sequences that determine expression of the Lewis x, sialyl Lewis x, and difucosyl sialyl Lewis x epitopes (1992), J. Biol. Chem., 267, 24575-24584.
[Trottein 2000] Trottein, F.; Mollicone, R.; Fontaine, J.; de Mendonca, R.; Piller, F.; Pierce, R.; Oriol, R.; Capron, M. Molecular cloning of a putative alpha3-fucosyltransferase from Schistosoma mansoni (2000), Mol. Biochem. Parasitol., 107, 279-287.
[Kawar 2005] Kawar, Z.S.; Haslam, S.M.; Morris, H.R.; Dell, A.; Cummings, R.D. Novel poly-GalNAcbeta1-4GlcNAc (LacdiNAc) and fucosylated poly-LacdiNAc N-glycans from mammalian cells expressing beta1,4-N-acetylgalactosaminyltransferase and alpha1,3-fucosyltransferase (2005), J. Biol. Chem., 280, 12810-12819.
[Miyashiro 2005] Miyashiro, M.; Furuya, S.; Sugita, T. A high-throughput screening system for alpha1-3 fucosyltransferase-VII inhibitor utilizing scintillation proximity assay (2005), Anal. Biochem., 338, 168-170.
[Niittymaki 2005] Niittymaki, J.; Mattila, P.; Renkonen, R. Cloning and expression of rat fucosyltransferase VII at sites of inflammation (2005), Apmis, 113, 613-620.
[Miyashiro 2004] Miyashiro, M.; Furuya, S.; Sugita, T. Development of a sensitive separation and quantification method for sialyl Lewis X and Lewis X involving anion-exchange chromatography: biochemical characterization of alpha1-3 fucosyltransferase-VII (2004), J. Biochem., 136, 723-731.
[Satoh 2005] Satoh, T.; Kanai, Y.; Wu, M.; Yokozeki, H.; Kannagi, R.; Lowe, J.B.; Nishioka, K. Synthesis of alpha(1,3) fucosyltransferases IV- and VII-dependent eosinophil selectin ligand and recruitment to the skin (2005), Am. J. Pathol., 167, 787-796.
[Rendic 2007a] Rendic, D.; Klaudiny, J.; Stemmer, U.; Schmidt, J.; Paschinger, K.; Wilson, I.B. Towards abolition of immunogenic structures in insect cells: characterization of a honey-bee (Apis mellifera) multi-gene family reveals both an allergy-related core alpha1,3-fucosyltransferase and the first insect Lewis-histo-blood-group-related antigen-s [erratum: Biochem. J., 402; 603 (2007)] (2007), Biochem. J., 402, 105-115.
[Rendic 2007b] Rendic, D.; Klaudiny, J.; Stemmer, U.; Schmidt, J.; Paschinger, K.; Wilson, I.B. Towards abolition of immunogenic structures in insect cells: characterization of a honey-bee (Apis mellifera) multi-gene family reveals both an allergy-related core alpha1,3-fucosyltransferase and the first insect Lewis-histo-blood-group-related antigen-synthesizing enzyme (2007), Biochem. J., 402, 603.
[Laeubli 2006] Laeubli, H.; Stevenson, J.L.; Varki, A.; Varki, N.M.; Borsig, L. L-selectin facilitation of metastasis involves temporal induction of Fut7-dependent ligands at sites of tumor cell arrest (2006), Cancer Res., 66, 1536-1542.
[Salo 2005] Salo, H.; Sievi, E.; Suntio, T.; Mecklin, M.; Mattila, P.; Renkonen, R.; Makarow, M. Co-expression of two mammalian glycosyltransferases in the yeast cell wall allows synthesis of sLex (2005), FEMS Yeast Res., 5, 341-350.
[Hiraoka 2007] Hiraoka, N.; Petryniak, B.; Kawashima, H.; Mitoma, J.; Akama, T.O.; Fukuda, M.N.; Lowe, J.B.; Fukuda, M. Significant decrease in alpha1,3-linked fucose in association with increase in 6-sulfated N-acetylglucosamine in peripheral lymph node addressin of FucT-VII-deficient mice exhibiting diminished lymphocyte homing (2007), Glycobiology, 17, 277-293.
[Piccio 2005] Piccio, L.; Rossi, B.; Colantonio, L.; Grenningloh, R.; Gho, A.; Ottoboni, L.; Homeister, J.W.; Scarpini, E.; Martinello, M.; Laudanna, C.; DAmbrosio, D.; Lowe, J.B.; Constantin, G. Efficient recruitment of lymphocytes in inflamed brain venules requires expression of cutaneous lymphocyte antigen and fucosyltransferase-VII (2005), J. Immunol., 174, 5805-5813.
[Ma 2006] Ma, B.; Audette, G.F.; Lin, S.; Palcic, M.M.; Hazes, B.; Taylor, D.E. Purification, kinetic characterization, and mapping of the minimal catalytic domain and the key polar goups of Helicobacter pylori alpha-(1,3/1,4)-fucosyltransferases (2006), J. Biol. Chem., 281, 6385-6394.
[Münster 2006] Münster, J.; Ziegelmüller, P.; Spillner, E.; Bredehorst, R. High level expression of monomeric and dimeric human alpha1,3-fucosyltransferase V (2006), J. Biotechnol., 121, 448-457.
[Brito 2007a] Brito, C.; Gouveia, R.; Costa, J. Stable expression of an active soluble recombinant form of human fucosyltransferase IX in Spodoptera frugiperda Sf9 cells (2007), Biotechnol. Lett., 29, 1623-1630.
[Nguyen 2007] Nguyen, K.; van Die, I.; Grundahl, K.M.; Kawar, Z.S.; Cummings, R.D. Molecular cloning and characterization of the Caenorhabditis elegans alpha1,3-fucosyltransferase family (2007), Glycobiology, 17, 586-599.
[Yang 2007] Yang, X.; Zhang, Z.; Jia, S.; Liu, Y.; Wang, X.; Yan, Q. Overexpression of fucosyltransferase IV in A431 cell line increases cell proliferation (2007), Int. J. Biochem. Cell Biol., 39, 1722-1730.
[Brito 2007b] Brito, C.; Escrevente, C.; Reis, C.A.; Lee, V.M.; Trojanowski, J.Q.; Costa, J. Increased levels of fucosyltransferase IX and carbohydrate Lewis(x) adhesion determinant in human NT2N neurons (2007), J. Neurosci. Res., 85, 1260-1270.
[Ahsen 2008] Ahsen, O.; Voigtmann, U.; Klotz, M.; Nifantiev, N.; Schottelius, A.; Ernst, A.; Mueller-Tiemann, B.; Parczyk, K. A miniaturized high-throughput screening assay for fucosyltransferase VII (2008), Anal. Biochem., 372, 96-105.
[Groux-Degroote 2008] Groux-Degroote, S.; Krzewinski-Recchi, M.A.; Cazet, A.; Vincent, A.; Lehoux, S.; Lafitte, J.J.; Van Seuningen, I.; Delannoy, P. IL-6 and IL-8 increase the expression of glycosyltransferases and sulfotransferases involved in the biosynthesis of sialylated and/or sulfated Lewisx epitopes in the human bronchial mucosa (2008), Biochem. J., 410, 213-223.
[Brito 2008] Brito, C.; Kandzia, S.; Graca, T.; Conradt, H.S.; Costa, J. Human fucosyltransferase IX: specificity towards N-linked glycoproteins and relevance of the cytoplasmic domain in intra-Golgi localization (2008), Biochimie, 90, 1279-1290.
[Maeda 2008] Maeda, T.; Nishimura, S. FRET-based direct and continuous monitoring of human fucosyltransferases activity: an efficient synthesis of versatile GDP-L-fucose derivatives from abundant D-galactose (2008), Chemistry, 14, 478-487.
[Wang 2007] Wang, H.; Wang, Q.Y.; Zhang, Y.; Shen, Z.H.; Chen, H.L. Alpha1,3 Fucosyltransferase-VII modifies the susceptibility of apoptosis induced by ultraviolet and retinoic acid in human hepatocarcinoma cells (2007), Glycoconj. J., 24, 207-220.
[Gitlin 2009] Gitlin, J.M.; Homeister, J.W.; Bulgrien, J.; Counselman, J.; Curtiss, L.K.; Lowe, J.B.; Boisvert, W.A. Disruption of tissue-specific fucosyltransferase VII, an enzyme necessary for selectin ligand synthesis, suppresses atherosclerosis in mice (2009), Am. J. Pathol., 174, 343-350.
[Rouwendal 2009] Rouwendal, G.J.; Florack, D.E.; Hesselink, T.; Cordewener, J.H.; Helsper, J.P.; Bosch, D. Synthesis of Lewis X epitopes on plant N-glycans (2009), Carbohydr. Res., 344, 1487-1493.
[Stacke 2010] Stacke, C.; Ziegelmueller, P.; Hahn, U. Comparison of expression systems for human fucosyltransferase IX (2010), Eur. J. Cell Biol., 89, 35-38.
[Wang 2008] Wang, Q.Y.; Zhang, Y.; Shen, Z.H.; Chen, H.L. alpha1,3 fucosyltransferase-VII up-regulates the mRNA of alpha5 integrin and its biological function (2008), J. Cell. Biochem., 104, 2078-2090.
[Wang 2009] Wang, W.; Hu, T.; Frantom, P.A.; Zheng, T.; Gerwe, B.; Del Amo, D.S.; Garret, S.; Seidel, R.D.; Wu, P. Chemoenzymatic synthesis of GDP-L-fucose and the Lewis X glycan derivatives (2009), Proc. Natl. Acad. Sci. USA, 106, 16096-16101.
[Laporte 2012] Laporte, B.; Petit, D.; Rocha, D.; Boussaha, M.; Grohs, C.; Maftah, A.; Petit, J. Characterization of bovine FUT7 furthers understanding of FUT7 evolution in mammals (2012), BMC Genet., 13, 74.
[Seelhorst 2013] Seelhorst, K.; Stacke, C.; Ziegelmueller, P.; Hahn, U. N-Glycosylations of human alpha1,3-fucosyltransferase IX are required for full enzyme activity (2013), Glycobiology, 23, 559-567.
[Li 2010] Li, W.; Zhang, W.; Luo, J.; Cao, A.; Zhang, Y.; Huang, D.; Sheng, W.; Cai, S.; Li, J. Alpha1,3 Fucosyltransferase VII plays a role in colorectal carcinoma metastases by promoting the carbohydration of glycoprotein CD24 (2010), Oncol. Rep., 23, 1609-1617.
[Choi 2016a] Choi, Y.H.; Kim, J.H.; Park, B.S.; Kim, B.G. Solubilization and iterative saturation mutagenesis of alpha1,3-fucosyltransferase from Helicobacter pylori to enhance its catalytic efficiency (2016), Biotechnol. Bioeng., 113, 1666-1675.
[Lee 2013] Lee, J.; Pandey, R.; Kim, D.; Sohng, J. Cloning and functional characterization of an alpha-1,3-fucosyltransferase from Bacteroides fragilis (2013), Biotechnol. Bioprocess Eng., 18, 843-849.
[Mickum 2016] Mickum, M.L.; Rojsajjakul, T.; Yu, Y.; Cummings, R.D. Schistosoma mansoni alpha1,3-fucosyltransferase-F generates the Lewis X antigen (2016), Glycobiology, 26, 270-285.
[Kumar 2013] Kumar, A.; Torii, T.; Ishino, Y.; Muraoka, D.; Yoshimura, T.; Togayachi, A.; Narimatsu, H.; Ikenaka, K.; Hitoshi, S. The Lewis X-related alpha1,3-fucosyltransferase, Fut10, is required for the maintenance of stem cell populations (2013), J. Biol. Chem., 288, 28859-28868.
[Choi 2016b] Choi, Y.H.; Kim, J.H.; Park, B.S.; Kim, B.G. Solubilization and Iterative Saturation Mutagenesis of alpha1,3-fucosyltransferase from Helicobacter pylori to enhance its catalytic efficiency (2016), Biotechnol. Bioeng., 113, 1666-1675 .
[Bai 2019] Bai, J.; Wu, Z.; Sugiarto, G.; Gadi, M.R.; Yu, H.; Li, Y.; Xiao, C.; Ngo, A.; Zhao, B.; Chen, X.; Guan, W. Biochemical characterization of Helicobacter pylori alpha1-3-fucosyltransferase and its application in the synthesis of fucosylated human milk oligosaccharides (2019), Carbohydr. Res., 480, 1-6 .